Reaction: an 8-methylmenaquinone (MNXM1088937) + oxidized [flavodoxin] (MNXM1090176) + S-adenosyl-L-homocysteine (MNXM1102167) + 5'-deoxyadenosine (MNXM1103313) + L-methionine (MNXM738804) = a menaquinone (MNXM1088960) + reduced [flavodoxin] (MNXM1090175) + 2 S-adenosyl-L-methionine (MNXM1363767)
Not balanced or not checked.
Compounds:
- an 8-methylmenaquinone (MNXM1088937; rheaP:14968)
- oxidized [flavodoxin] (MNXM1090176; rheaG:10623)
- S-adenosyl-L-homocysteine (MNXM1102167; chebi:57856), C14H20N6O5S, charge 0, SMILES NC1=NC=NC2=C1N=CN2[C@@H]1O[C@H](CSCC[C@H]([NH3+])C(=O)[O-])[C@@H](O)[C@H]1O
- 5'-deoxyadenosine (MNXM1103313; chebi:17319), C10H13N5O3, charge 0, SMILES C[C@H]1O[C@@H](N2C=NC3=C2N=CN=C3N)[C@H](O)[C@@H]1O
- L-methionine (MNXM738804; chebi:57844), C5H11NO2S, charge 0, SMILES CSCC[C@H]([NH3+])C(=O)[O-]
- a menaquinone (MNXM1088960; rheaP:9537)
- reduced [flavodoxin] (MNXM1090175; rheaG:10622)
- S-adenosyl-L-methionine (MNXM1363767; chebi:59789), C15H23N6O5S, charge 1, SMILES C[S+](CC[C@H]([NH3+])C(=O)[O-])C[C@H]1O[C@@H](N2C=NC3=C2N=CN=C3N)[C@H](O)[C@@H]1O

The same reaction in each source database:
- Rhea: reduced [flavodoxin] + a menaquinone + 2 S-adenosyl-L-methionine = an 8-methylmenaquinone + oxidized [flavodoxin] + 5'-deoxyadenosine + L-methionine + S-adenosyl-L-homocysteine + 3 H(+)

Names: menaquinone C(8)-methyltransferase
EC numbers: 2.1.1.350 (menaquinone C(8)-methyltransferase)
Source identifiers: Rhea 13341
MetaNetX MNXR165592
